References for The Transmembrane Graphene Electron Tunnel (TGET) Family (TC 1.D.254)
============================================================

Zhou, H., Z. Zhong, S. Wei, P. Yu, J. Jiang, and L. Mao. (2024). Transmembrane Graphene as an Electron Tunnel to Regulate the Intracellular Redox State. Nano Lett 24: 10396-10401.